EC 4.1.1.12: aspartate 4-decarboxylase

Other names: desulfinase; L-aspartate 4-carboxy-lyase
Class: Lyases (EC 4.-.-.-) > Carbon-carbon lyases (EC 4.1.-.-) > Carboxy-lyases (EC 4.1.1.-)
Reaction catalysed:
- L-aspartate + H(+) = L-alanine + CO2
Rhea reactions: L-aspartate + H(+) = L-alanine + CO2 (RHEA:12621)
Comments:
- Also catalyzes the decarboxylation of aminomalonate and the desulfination of 3-sulfino-L-alanine to sulfite and alanine.
- Formerly EC 4.1.1.10.
Cofactors recorded on its proteins: pyridoxal 5'-phosphate (2)

Swiss-Prot proteins (2 in 2 organisms):
- Comamonas testosteroni (Pseudomonas testosteroni): asD (Q93QX0)
- Pseudomonas sp: asD (Q53IZ1)
